A compound

Properties:
  Formula: C21H26O12
  Exact mass: 470.1424
  Mol weight: 470.42

Classification:
  Phytochemical compounds > Terpenoids > Monoterpenoids (C10) > Iridoids
  Glycosides > O-glycosides > Iridoid glycosides

The compound described above: Plumieride
KEGG compound C09797

Cross-references:
  CAS: 511-89-7
  PubChem: 11985
  ChEBI: 8275
  KNApSAcK: C00003096
  J-GLOBAL: J13.997A
